Organism: Idiomarina baltica OS145
Source: RegPrecise 3
Regulator type: Transcription factor
Regulation mode: repressor (activator)
Size: 3 genes in 2 operons
Method: comparative genomics reconstruction; positions are relative to the first gene's start codon

Regulated operons:
Operon fadI-fadJ
  Site: GTGTGGTCAGACCAGTA at -48 (score 4.8)
  fadI (OS145_12280): FadI component of anaerobic fatty acid oxidation complex
  fadJ (OS145_12285): FadJ component of anaerobic fatty acid oxidation complex
Operon fadE
  Site: TACTGGTCAGACCTCTA at -33 (score 5.7)
  fadE (OS145_01812): Acyl-CoA dehydrogenase, short-chain specific (EC 1.3.99.2)

Regulon: FadR regulon
Biological process: Fatty acid degradation
Effector: Palmitoyl-CoA; Oleoyl-CoA
Regulator family: GntR/Others
Regulator locus tag: OS145_10315
Regulog: FadR - Alteromonadales
